Organism: Caenorhabditis elegans

Receptors in cell-cell communication lists:
unc-5 (Netrin receptor unc-5): listed by Armingol 2022; Cell migration; secreted; BMP non-canonical to Immunoglobulin; literature supported

Ligand: unc-129
Protein name: BMP-like protein unc-129